Probable proline racemase (gene L3HYPDH, UniProt Q3SX04, BMDBP00924)

Organism: Bos taurus
Type: enzyme
EC: 4.2.1.77
General function: Involved in proline racemase activity
Specific function: Catalyzes the interconversion of L- and D-proline

Associated metabolites:
L-Proline; D-Proline